Capecitabine
Homo sapiens, Comparative Toxicogenomics Database, MeSH D000069287

Capecitabine results in decreased expression of mRNA:
- C3, CCL19, CCL21, CCN1, ERAP2, F8A3, FCRLA, HBA1, HBA2, HBB, HLA-DQA1, IGHV1-3, IGHV4-4, IGHV5-10-1, LRRC15, MS4A1, NR4A1, NR4A2, PAX5, SIK1 (PMID 36183961)

Capecitabine results in increased expression of mRNA:
- AQP8, ATP12A, GATD3, IGHV1-3, MST1L, MST1P2, PAX8-AS1, SLC26A3, TRIM31, UPK3A (PMID 36183961)
- DPYD (PMID 17611699)

Capecitabine results in decreased expression of protein:
- CDKN2A, PTGS2 (PMID 17904787)

Capecitabine results in increased secretion of protein:
- CXCL8 (PMID 35147423)

Capecitabine affects the expression of mRNA:
- TYMS (PMID 16438929)

Interactions in context:
- ABCB7 protein results in decreased susceptibility to Capecitabine (PMID 16734730)
- ACAA1 protein results in increased susceptibility to Capecitabine (PMID 16734730)
- AGPAT2 protein results in increased susceptibility to Capecitabine (PMID 16734730)
- AGR2 protein results in increased susceptibility to Capecitabine (PMID 16734730)
- AKR1B1 protein results in decreased susceptibility to Capecitabine (PMID 16734730)
- AKR1C3 protein results in increased susceptibility to Capecitabine (PMID 16734730)
- ARL4D protein results in decreased susceptibility to Capecitabine (PMID 16734730)
- AXL protein results in decreased susceptibility to Capecitabine (PMID 16734730)
- CANX results in decreased susceptibility to [Fluorouracil co-treated with Capecitabine] (PMID 18678097)
- CCN1 protein results in decreased susceptibility to Capecitabine (PMID 16734730)
- CES1 protein results in increased hydrolysis of and results in increased activity of Capecitabine (PMID 15687373)
- CES2 gene polymorphism results in increased susceptibility to Capecitabine (PMID 18473752)
- CES2 protein results in increased hydrolysis of and results in increased activity of Capecitabine (PMID 15687373)
- CIB1 protein results in increased susceptibility to Capecitabine (PMID 16734730)
- CLDN3 protein results in increased susceptibility to Capecitabine (PMID 16734730)
- 3-(4-methylphenylsulfonyl)-2-propenenitrile inhibits the reaction [Capecitabine results in increased secretion of CXCL8 protein] (PMID 35147423)
- SB 203580 inhibits the reaction [Capecitabine results in increased secretion of CXCL8 protein] (PMID 35147423)
- DPYD protein affects the susceptibility to Capecitabine (PMID 18846242)
- DPYD protein results in decreased susceptibility to Capecitabine (PMID 16734730)
- DSE protein results in decreased susceptibility to Capecitabine (PMID 16734730)
- EPS8 protein results in increased susceptibility to Capecitabine (PMID 16734730)
- ERBB3 protein results in increased susceptibility to Capecitabine (PMID 16734730)
- FHL1 protein results in decreased susceptibility to Capecitabine (PMID 16734730)
- FLII protein results in decreased susceptibility to Capecitabine (PMID 16734730)
- FUCA1 protein results in increased susceptibility to Capecitabine (PMID 16734730)
- HDGFL3 protein results in decreased susceptibility to Capecitabine (PMID 16734730)
- HIF1A protein results in decreased susceptibility to Capecitabine (PMID 16734730)
- HRAS protein results in decreased susceptibility to Capecitabine (PMID 16734730)
- IL17RB protein results in increased susceptibility to Capecitabine (PMID 16734730)
- IL1R2 protein results in increased susceptibility to Capecitabine (PMID 16734730)
- JUNB results in decreased susceptibility to [Fluorouracil co-treated with Capecitabine] (PMID 18678097)
- LGALS4 protein results in increased susceptibility to Capecitabine (PMID 16734730)
- MDM4 results in decreased susceptibility to [Fluorouracil co-treated with Capecitabine] (PMID 18678097)
- MMP2 results in decreased susceptibility to [Fluorouracil co-treated with Capecitabine] (PMID 18678097)
- MRE11 protein results in decreased susceptibility to Capecitabine (PMID 16734730)
- MYB protein results in increased susceptibility to Capecitabine (PMID 16734730)
- MYRF protein results in increased susceptibility to Capecitabine (PMID 16734730)
- PKD2 protein results in decreased susceptibility to Capecitabine (PMID 16734730)
- PKP2 protein results in increased susceptibility to Capecitabine (PMID 16734730)
- PLCE1 protein results in increased susceptibility to Capecitabine (PMID 16734730)
- PPA1 protein results in increased susceptibility to Capecitabine (PMID 16734730)
- PRKACB protein results in decreased susceptibility to Capecitabine (PMID 16734730)
- PTPN13 protein results in decreased susceptibility to Capecitabine (PMID 16734730)
- PYGB protein results in increased susceptibility to Capecitabine (PMID 16734730)
- RAB40B protein results in increased susceptibility to Capecitabine (PMID 16734730)
- RB1 results in decreased susceptibility to [Fluorouracil co-treated with Capecitabine] (PMID 18678097)
- RBBP4 results in decreased susceptibility to [Fluorouracil co-treated with Capecitabine] (PMID 18678097)
- RPA1 protein results in decreased susceptibility to Capecitabine (PMID 16734730)
- RRAS2 protein results in decreased susceptibility to Capecitabine (PMID 16734730)
- S100P protein results in increased susceptibility to Capecitabine (PMID 16734730)
- Capecitabine inhibits the reaction [SLCO2B1 protein results in increased uptake of Cascade Blue] (PMID 30863990)
- STIP1 protein results in decreased susceptibility to Capecitabine (PMID 16734730)
- TCF7L2 results in decreased susceptibility to [Fluorouracil co-treated with Capecitabine] (PMID 18678097)
- TEAD1 protein results in decreased susceptibility to Capecitabine (PMID 16734730)
- TFF1 protein results in increased susceptibility to Capecitabine (PMID 16734730)
- TRIM15 protein results in increased susceptibility to Capecitabine (PMID 16734730)
- [TYMS enhancer polymorphism co-treated with VEGFA gene SNP] affects the susceptibility to [Capecitabine co-treated with Oxaliplatin] (PMID 21048041)
- TYMS protein results in decreased susceptibility to Capecitabine (PMID 16734730)
- ZNF706 protein results in increased susceptibility to Capecitabine (PMID 16734730)

Effects on cell and tissue processes:
- Capecitabine results in increased apoptotic process, in Cell Line, Tumor (PMID 10921050)
- 3-methylquercetin promotes the reaction [Capecitabine results in decreased cell population proliferation], in Stomach, Cell Line, Tumor (PMID 22992727)
- Capecitabine results in decreased cell population proliferation, in Stomach, Cell Line, Tumor (PMID 22992727)
